Compound: Nodakenetin
KEGG compound C09278
Also called: (-)-Marmesin

Properties:
* Formula: C14H14O4
* Exact mass: 246.0892
* Mol weight: 246.26

Classification:
* Phytochemical compounds > Phenylpropanoids > Coumarins > Furanocoumarins

Comment:
* (+)-Marmesin

Cross-references:
* CAS: 495-32-9
* PubChem: 11469
* KNApSAcK: C00002485
* NIKKAJI: J15.206D
